Tularemia
KEGG disease H00312
Category: Infectious disease

Tularemia is a rare zoonotic infection caused by the bacterium Francisella tularensis. It occurs in North America, Europe, and Asia. The most common clinical presentation is ulceroglandular tularemia with chills, fever, head and muscle pain, and prostration. Some people may develop pneumonia or septicemia. Rabbits serve as an important reservoir host for F. tularensis.

Pathogens
* Francisella tularensis

Drugs
* Tetracycline hydrochloride
* Doxycycline
* Doxycycline hyclate
* Doxycycline calcium
* Minocycline hydrochloride
* Streptomycin sulfate
* Demeclocycline hydrochloride

Classification
* Infectious diseases > Bacterial infections > Infections caused by other gamma proteobacteria
* Human diseases in ICD-11 classification > 01 Certain infectious or parasitic diseases > Certain zoonotic bacterial diseases > 1B94  Tularaemia

Comment
* Vector: Dermacentor reticulatus and Ixodes ricinus (tick)

Cross-references
* ICD-11: 1B94
* ICD-10: A21
* MeSH: D014406
* MedlinePlus: 000856

References
* Foley JE and Nieto NC. Tularemia. Vet Microbiol 140:332-8 (2010) doi:10.1016/j.vetmic.2009.07.017
* Nigrovic LE and Wingerter SL. Tularemia. Infect Dis Clin North Am 22:489-504, ix (2008) doi:10.1016/j.idc.2008.03.004
* Keim P et al. Molecular epidemiology, evolution, and ecology of Francisella. Ann N Y Acad Sci 1105:30-66 (2007) doi:10.1196/annals.1409.011
